TGFB drives glucose flow through HBP promoting aberrant glycosylation during EMT
Epithelial Mesenchymal Transition Induces Aberrant Glycosylation through Hexosamine Biosynthetic Pathway Activation. Miguel C. Lucena, et al. J Biol Chem. 2016 Jun 17;291(25):12917-12929. PMC4933211, FIGURE 8

TGF-β drives glucose flow through HBP promoting aberrant glycosylation during EMT. TGF-β increases glucose uptake with no changes in ATP levels, pyruvate, lactate, and glycogen production. During EMT we showed a decrease of protein levels and/or catalytic activity of G6PDH and PFK, key enzymes of the PPP, and glycolytic pathways. However, we showed an increase of GFAT protein levels and activity combined with increased UDP-GlcNAc levels, indicating that excess Glc is shunted to HBP. The activation of HBP induces an aberrant cell surface glycosylation and O-GlcNAcylation. We showed an increase of OGT and the O-GlcNAc levels with no changes of OGA levels during EMT. Blue, decreased protein levels; red, increased product levels and/or catalytic activity; violet, increased protein levels and decreased catalytic activity; orange, unchanged products; pink, experimentally verified; green, probable pathway taken by Glc.
